Organism: Shewanellaceae
Source: RegPrecise 3
Regulator type: Transcription factor
Regulation mode: repressor
Genomes: Shewanella sp MR-4 (8 genes); Shewanella sp MR-7 (8 genes); Shewanella sp ANA-3 (8 genes); Shewanella oneidensis MR-1 (4 genes); Shewanella piezotolerans WP3 (10 genes); Shewanella denitrificans OS217 (10 genes); Shewanella frigidimarina NCIMB 400 (9 genes); Shewanella loihica PV-4 (8 genes); Shewanella baltica OS155 (7 genes); Shewanella amazonensis SB2B (10 genes); Shewanella woodyi ATCC 51908 (9 genes)
Most common sites: CCTGCATACGTATGCAAA, TTTGCATACGTATGCAGG, ATTGAATACGTATGCACA, GATGAATACGTATGTAAG, TGTGCATACGTATTCAAT, GGTGAATACGTATGCAAA

Regulated gene orthologs, most conserved first:
- omp(Mal) (Predicted maltose-specific TonB-dependent receptor): 11 of 11 genomes (Shewmr4_2134, Shewmr7_2210, Shewana3_2312, SO_2162, swp_2671, Sden_2029, Sfri_1787, Shew_1888, Sbal_2288, Sama_1661, Swoo_2209)
- malT (Predicted maltose transporter MalT): 11 of 11 genomes (Shewmr4_1870, Shewmr7_2108, Shewana3_1925, SO_2458, swp_2681, Sden_2003, Sfri_1776, Shew_1874, Sbal_2347, Sama_1657, Swoo_2202)
- malZ (Maltodextrin glucosidase (EC 3.2.1.20)): 10 of 11 genomes (Shewmr4_2133, Shewmr7_2209, Shewana3_2311, swp_2670, Sden_2028, Sfri_1788, Shew_1889, Sbal_2287, Sama_1662, Swoo_2210)
- glcP (Predicted glucose transporter in maltodextrin utilization gene cluster): 10 of 11 genomes (Shewmr4_2132, Shewmr7_2208, Shewana3_2310, swp_2669, Sden_2027, Sfri_1789, Shew_1890, Sbal_2286, Sama_1663, Swoo_2211)
- susA (Neopullulanase (EC 3.2.1.135)): 10 of 11 genomes (Shewmr4_2135, Shewmr7_2211, Shewana3_2313, swp_2674, Sden_2031, Sfri_1785, Shew_1887, Sbal_2289, Sama_1660, Swoo_2207)
- amy2 (Alpha-amylase (EC 3.2.1.1)): 10 of 11 genomes (Shewmr4_2136, Shewmr7_2212, Shewana3_2314, swp_2675, Sden_2032, Sfri_1784, Shew_1886, Sbal_2290, Sama_1659, Swoo_2206)
- susB (Alpha-glucosidase (EC 3.2.1.20)): 10 of 11 genomes (Shewmr4_1876, Shewmr7_2102, Shewana3_1931, SO_2450, swp_2676, Sden_2002, Sfri_1777, Shew_1876, Sbal_2329, Sama_1108)
- cga (Glucoamylase (EC 3.2.1.3)): 10 of 11 genomes (Shewmr4_1869, Shewmr7_2109, Shewana3_1924, SO_2459, swp_2682, Sden_2004, Sfri_1775, Shew_1873, Sama_1656, Swoo_2201)
- trpH (Tryptophan halogenase): 3 of 11 genomes (Sden_2030, Sfri_1786, Swoo_2208)
- omp(Mal)2 (Predicted maltose-specific TonB-dependent receptor): 2 of 11 genomes (swp_3412, Sama_0286)
- pulA (Alpha-1,6-glucosidases, pullulanase-type): 2 of 11 genomes (swp_3411, Sama_0287)
- amyA (Cytoplasmic alpha-amylase (EC 3.2.1.1)): 1 of 11 genomes (Sden_1800)
- amyA2 (alpha amylase catalytic region): 1 of 11 genomes (Swoo_3416)

Regulog: MalR - Shewanellaceae
Biological process: Maltodextrin utilization
Effector: Maltose
Regulator family: LacI
